Reaction: heptan-1-ol + NADP(+) = H(+) + NADPH + heptanal
Mass and charge balanced.

The same reaction in each source database:
- Rhea: heptan-1-ol + NADP(+) = heptanal + NADPH + H(+)
- SABIO-RK: H+ + NADPH + Heptanal = NADP+ + Heptanol
- ModelSEED: NADP + heptanol = NADPH + H+ + Heptanal

Names: alcohol dehydrogenase [NAD(P)+]; ALCOHOL-DEHYDROGENASE-NADP+-RXN.c.metaexp.CPD-7620_CPD-9057_NADP_NADPH; alcohol dehydrogenase [NAD(P)]; alcohol:NAD(P)+ oxidoreductase; aldehyde reductase (NADPH/NADH); retinal reductase; alcohol dehydrogenase (NADP(+)); aldose reductase; alcohol dehydrogenase [NAD(P)(+)]
EC numbers: 1.1.1.2 (alcohol dehydrogenase (NADP(+))); 1.1.1.21 (aldose reductase); 1.1.1.71 (alcohol dehydrogenase [NAD(P)(+)])
Source identifiers: Rhea 58400, SABIO-RK 10134, ModelSEED rxn36094
MetaNetX MNXR129468
